Pathway figure: Comprehensive review on oleaginous bacteria: an alternative source for biodiesel production
Paper: A comprehensive review on oleaginous bacteria: an alternative source for biodiesel production. Deepali Koreti, et al. Bioresour Bioprocess. 2022 Dec;9(1):47. PMC10992283, F2
Text mining of the figure suggests these Homo sapiens genes: NDUFAB1, CPAT1, MCAT, FANCB, APEH, AASDHPPT

Caption: Initiation steps (a & b) in the type II fatty acid synthesis pathway of E.coli
